SBML model, repository sybila/biodivine-boolean-models: Tumour Cell Invasion and Migration

Publication: PMID 26528548

Understanding the etiology of metastasis is very important in clinical perspective, since it is estimated that metastasis accounts for 90% of cancer patient mortality. Metastasis results from a sequence of multiple steps including invasion and migration. The early stages of metastasis are tightly controlled in normal cells and can be drastically affected by malignant mutations; therefore, they might constitute the principal determinants of the overall metastatic rate even if the later stages take long to occur. To elucidate the role of individual mutations or their combinations affecting the metastatic development, a logical model has been constructed that recapitulates published experimental results of known gene perturbations on local invasion and migration processes, and predict the effect of not yet experimentally assessed mutations. The model has been validated using experimental data on transcriptome dynamics following TGF-β-dependent induction of Epithelial to Mesenchymal Transition in lung cancer cell lines. A method to associate gene expression profiles with different stable state solutions of the logical model has been developed for that purpose. In addition, we have systematically predicted alleviating (masking) and synergistic pairwise genetic interactions between the genes composing the model with respect to the probability of acquiring the metastatic phenotype. We focused on several unexpected synergistic genetic interactions leading to theoretically very high metastasis probability. Among them, the synergistic combination of Notch overexpression and p53 deletion shows one of the strongest effects, which is in agreement with a recent published experiment in a mouse model of gut cancer. The mathematical model can recapitulate experimental mutations in both cell line and mouse models. Furthermore, the model predicts new gene perturbations that affect the early steps of metastasis underlying potential intervention points for innovative therapeutic strategies in oncology.

Compartments: extracellular; cytosol

Species
- ECM: symbol S_1; in extracellular; fixed. Extracellular Matrix
- DNAdamage: symbol S_16; in extracellular; fixed. DNA damage
- ZEB1: symbol S_2; in cytosol; initial 0; levels 0-1. Name: Zinc finger E-box-binding homeobox 1 Gene Name: ZEB1 UNIPROT ID: P37275 Gene ID: 6935
- NICD: symbol S_3; in cytosol; initial 0; levels 0-1. Intracellular domain of the Notch receptor Name: Neurogenic locus notch homolog protein 1 Gene: NOTCH1 UniProtKB: P46531
- p63: symbol S_4; in cytosol; initial 0; levels 0-1. Name: Tumor protein 63 Gene Name: TP63 UNIPROT ID: Q9H3D4 Gene ID: 8626
- miR200: symbol S_5; in cytosol; initial 0; levels 0-1. microRNA 200
- Metastasis: symbol S_6; in cytosol; initial 0; levels 0-1. Metastasis is the final stage of cancer development whereby secondary tumors in distant organs have formed.
- p73: symbol S_7; in cytosol; initial 0; levels 0-1. Name: Tumor protein p73 Gene Name: TP73 UNIPROT ID: O15350 Gene ID: 7161
- SMAD: symbol S_8; in cytosol; initial 0; levels 0-1. Name: Mothers against decapentaplegic homolog 3 Gene Name: SMAD3 UNIPROT ID: P84022 Gene ID: 4088
- ZEB2: symbol S_9; in cytosol; initial 0; levels 0-1. Name: Zinc finger E-box-binding homeobox 2 Gene Name: ZEB2 UNIPROT ID: O60315 Gene ID: 9839
- TWIST1: symbol S_10; in cytosol; initial 0; levels 0-1. Name: Twist-related protein 1 Gene Name: TWIST1 UNIPROT ID: Q15672 Gene ID: 7291
- GF: symbol S_11; in cytosol; initial 0; levels 0-1. Growth Factors
- EMT: symbol S_12; in cytosol; initial 0; levels 0-1. Epithelial to Mesenchymal Transition Morphological change epithelial cells undergo in order to gain motility.
- TGFbeta: symbol S_13; in cytosol; initial 0; levels 0-1. Name: Transforming growth factor beta-1 Gene Name: TGFB1 UNIPROT ID: P01137 Gene ID: 7040
- p21: symbol S_14; in cytosol; initial 0; levels 0-1. Name: Cyclin-dependent kinase inhibitor 1 Gene Name: CDKN1A UNIPROT ID: P38936 Gene ID: 1026
- miR203: symbol S_15; in cytosol; initial 0; levels 0-1. microRNA 203
- p53: symbol S_17; in cytosol; initial 0; levels 0-1. Name: Cellular tumor antigen p53 Gene Name: TP53 UNIPROT ID: P04637 Gene ID: 7157
- CellCycleArrest: symbol S_18; in cytosol; initial 0; levels 0-1. This node represents when a cell has stopped progressing through the cell cycle.
- CDH1: symbol S_19; in cytosol; initial 0; levels 0-1. Name: Cadherin-1 Gene Name: CDH1 UNIPROT ID: P12830 Gene ID: 999
- Invasion: symbol S_20; in cytosol; initial 0; levels 0-1. Invasion is a stage of cancer development whereby motile cancer cells pass through the basement membrane and extracellular matrix.
- SNAI1: symbol S_21; in cytosol; initial 0; levels 0-1. Name: Zinc finger protein SNAI1 Gene Name: SNAI1 UNIPROT ID: O95863 Gene ID: 6615
- ERK: symbol S_22; in cytosol; initial 0; levels 0-1
- AKT2: symbol S_23; in cytosol; initial 0; levels 0-1. Name: RAC-beta serine/threonine-protein kinase Gene Name: AKT2 UNIPROT ID: P31751 Gene ID: 208
- CDH2: symbol S_24; in cytosol; initial 0; levels 0-1. Name: Cadherin-2 Gene Name: CDH2 UNIPROT ID: P19022 Gene ID: 1000
- Migration: symbol S_25; in cytosol; initial 0; levels 0-1. Migration is a stage of cancer development whereby motile cancer cells spread to other parts of the body.
- VIM: symbol S_26; in cytosol; initial 0; levels 0-1. Name: Vimentin Gene Name: VIM UNIPROT ID: P08670 Gene ID: 7431
- SNAI2: symbol S_27; in cytosol; initial 0; levels 0-1. Name: Zinc finger protein SNAI2 Gene Name: SNAI2 UNIPROT ID: O43623 Gene ID: 6591
- miR34: symbol S_28; in cytosol; initial 0; levels 0-1. microRNA 34
- CTNNB1: symbol S_29; in cytosol; initial 0; levels 0-1. Name: Catenin beta-1 Gene Name: CTNNB1 UNIPROT ID: P35222 Gene ID: 1499
- Apoptosis: symbol S_30; in cytosol; initial 0; levels 0-1. Programmed cell death
- DKK1: symbol S_31; in cytosol; initial 0; levels 0-1. Name: Dickkopf-related protein 1 Gene Name: DKK1 UNIPROT ID: O94907 Gene ID: 22943
- AKT1: symbol S_32; in cytosol; initial 0; levels 0-1. UNIPROT ID: P31749 Gene Name: AKT1 Name: RAC-alpha serine/threonine-protein kinase Gene ID: 207

Logical rules
- ZEB1: level 1 if S_10 = 1 and S_21 = 1 and not (S_5 = 1) or S_27 = 1 and not (S_5 = 1) or S_29 = 1 and not (S_5 = 1) or S_3 = 1 and not (S_5 = 1); otherwise 0
   inputs: SNAI2 (activates), CTNNB1 (activates), NICD (activates), SNAI1 (activates), miR200 (inhibits), TWIST1 (activates)
   SNAI2, NICD, and CTNNB1 upregulate ZEB1. TWIST1 also activates ZEB1, but only in the presence of SNAI1. miR200 is a negative regulator of ZEB1 which expresses dominance over CTNNB1, NICD, SNAI2, and TWIST1.
- NICD: level 1 if S_1 = 1 and not (S_5 = 1 or S_7 = 1 or S_28 = 1 or S_17 = 1 or S_4 = 1); otherwise 0
   inputs: miR34 (inhibits), miR200 (inhibits), p63 (inhibits), ECM (activates), p73 (inhibits), p53 (inhibits)
   ECM activates NICD. miR34, miR200, p53, p63, and p73 all express dominance over ECM and inhibit NICD.
- p63: level 1 if S_16 = 1 and not (S_32 = 1 or S_3 = 1 or S_23 = 1 or S_15 = 1 or S_17 = 1); otherwise 0
   inputs: NICD (inhibits), miR203 (inhibits), AKT2 (inhibits), DNAdamage (activates), AKT1 (inhibits), p53 (inhibits)
   p63 is activated by DNAdamage. AKT1, AKT2, miR203, NICD, and p53 are all inhibitors of p63 which express dominance over DNAdamage.
- miR200: level 1 if S_17 = 1 and not (S_21 = 1 or S_23 = 1 or S_2 = 1 or S_27 = 1 or S_9 = 1) or S_4 = 1 and not (S_21 = 1 or S_23 = 1 or S_2 = 1 or S_27 = 1 or S_9 = 1) or S_7 = 1 and not (S_21 = 1 or S_23 = 1 or S_2 = 1 or S_27 = 1 or S_9 = 1); otherwise 0
   inputs: SNAI2 (inhibits), SNAI1 (inhibits), AKT2 (inhibits), ZEB2 (inhibits), p63 (activates), p73 (activates), ZEB1 (inhibits), p53 (activates)
   p53, p63, and p73 all upregulate miR200. AKT2, SNAI1, SNAI2, ZEB1, and ZEB2 all inhibit miR200 and express dominance over p53, p63, and p73.
- Metastasis: level 1 if S_25 = 1; otherwise 0
   inputs: Migration (activates)
   Migration is a positive regulator of Metastasis.
- p73: level 1 if S_16 = 1 and not (S_32 = 1 or S_23 = 1 or S_2 = 1 or S_17 = 1); otherwise 0
   inputs: AKT2 (inhibits), DNAdamage (activates), AKT1 (inhibits), ZEB1 (inhibits), p53 (inhibits)
   DNAdamage upregulates p73. AKT1, AKT2, p53, and ZEB1 are all inhibitors of p73 which express dominance over DNAdamage.
- SMAD: level 1 if S_13 = 1 and not (S_5 = 1 or S_15 = 1); otherwise 0
   inputs: TGFbeta (activates), miR203 (inhibits), miR200 (inhibits)
   SMAD is activated by TGFbeta. SMAD is also inhibited by miR200 and miR203, which are dominant to TGFbeta.
- ZEB2: level 1 if S_3 = 1 and not (S_15 = 1 or S_5 = 1) or S_27 = 1 and S_10 = 1 and not (S_15 = 1 or S_5 = 1) or S_21 = 1 and not (S_15 = 1 or S_5 = 1); otherwise 0
   inputs: SNAI2 (activates), NICD (activates), miR203 (inhibits), SNAI1 (activates), miR200 (inhibits), TWIST1 (activates)
   SNAI2 activates ZEB2 in conjunction with TWIST1. SNAI1 and NICD also upregulate ZEB2. miR200 and miR203 are inhibitors of ZEB2 which express dominance over SNAI1, SNAI2, and NICD.
- TWIST1: level 1 if S_3 = 1 or S_29 = 1 or S_21 = 1; otherwise 0
   inputs: CTNNB1 (activates), NICD (activates), SNAI1 (activates)
   SNAI1, NICD, and CTNNB1 all activate TWIST1.
- GF: level 1 if S_24 = 1 and not (S_19 = 1) or S_11 = 1 and not (S_19 = 1); otherwise 0
   inputs: GF (activates), CDH2 (activates), CDH1 (inhibits)
   GF and CDH2 activate GF. CDH1 is a negative regulator of GF which expresses dominance over both GF and CDH2.
- EMT: level 1 if S_24 = 1 and not (S_19 = 1); otherwise 0
   inputs: CDH2 (activates), CDH1 (inhibits)
   EMT is activated by CDH2 and inhibited by CDH1, which expresses dominance over CDH2.
- TGFbeta: level 1 if S_3 = 1 and not (S_29 = 1) or S_1 = 1 and not (S_29 = 1); otherwise 0
   inputs: CTNNB1 (inhibits), NICD (activates), ECM (activates)
   ECM and NICD are positive regulators of TGFbeta. CTNNB1 downregulates TGFbeta and is dominant to ECM and NICD.
- p21: level 1 if S_4 = 1 and not (S_32 = 1 or S_22 = 1) or S_17 = 1 and not (S_32 = 1 or S_22 = 1) or S_7 = 1 and not (S_32 = 1 or S_22 = 1) or S_23 = 1 and not (S_32 = 1 or S_22 = 1) or S_8 = 1 and S_3 = 1 and not (S_32 = 1 or S_22 = 1); otherwise 0
   inputs: SMAD (activates), NICD (activates), ERK (inhibits), AKT2 (activates), p63 (activates), p73 (activates), AKT1 (inhibits), p53 (activates)
   AKT2, p73, p63, and p53 all upregulate p21. SMAD also activates p21 in the presence of NICD. ERK and AKT1 are negative regulators of p21 which express dominance over SMAD, AKT2, p53, p63, and p73.
- miR203: level 1 if S_17 = 1 and not (S_2 = 1 or S_21 = 1 or S_9 = 1); otherwise 0
   inputs: SNAI1 (inhibits), ZEB2 (inhibits), ZEB1 (inhibits), p53 (activates)
   miR203 is activated by p53. SNAI1, ZEB1, and ZEB2 all inhibit miR203 and express dominance over p53.
- p53: level 1 if S_29 = 1 and not (S_23 = 1 or S_32 = 1 or S_7 = 1 or S_27 = 1) or S_3 = 1 and not (S_23 = 1 or S_32 = 1 or S_7 = 1 or S_27 = 1) or S_28 = 1 and not (S_23 = 1 or S_32 = 1 or S_7 = 1 or S_27 = 1) or S_16 = 1 and not (S_23 = 1 or S_32 = 1 or S_7 = 1 or S_27 = 1); otherwise 0
   inputs: CTNNB1 (activates), SNAI2 (inhibits), NICD (activates), miR34 (activates), AKT2 (inhibits), DNAdamage (activates), p73 (inhibits), AKT1 (inhibits)
   CTNNB1, DNAdamage, miR34, and NICD all activate p53. SNAI2, p73, AKT1, and AKT2 are all negative regulators of p53 which express dominance over CTNNB1, DNAdamage, miR34, and NICD.
- CellCycleArrest: level 1 if S_28 = 1 and not (S_32 = 1) or S_9 = 1 and not (S_32 = 1) or S_15 = 1 and not (S_32 = 1) or S_5 = 1 and not (S_32 = 1) or S_14 = 1 and not (S_32 = 1); otherwise 0
   inputs: miR34 (activates), miR203 (activates), p21 (activates), ZEB2 (activates), miR200 (activates), AKT1 (inhibits)
   ZEB2, p21, miR34, miR200, and miR203 all activate CellCycleArrest. AKT1 is an inhibitor of CellCycleArrest that is dominant over ZEB2, p21, miR34, miR200, and miR203.
- CDH1: level 1 if not (S_2 = 1 or S_23 = 1 or S_10 = 1 or S_9 = 1 or S_27 = 1 or S_21 = 1); otherwise 0
   inputs: SNAI2 (inhibits), SNAI1 (inhibits), AKT2 (inhibits), ZEB2 (inhibits), TWIST1 (inhibits), ZEB1 (inhibits)
   AKT2, SNAI1, ZEB1, ZEB2, SNAI2, and TWIST1 all inhibit CDH1.
- Invasion: level 1 if S_29 = 1 or S_8 = 1 and S_24 = 1; otherwise 0
   inputs: SMAD (activates), CTNNB1 (activates), CDH2 (activates)
   Invasion is actived by both CTNNB1 and SMAD in the presence of CDH2.
- SNAI1: level 1 if S_10 = 1 and not (S_15 = 1 or S_28 = 1 or S_17 = 1 or S_29 = 1) or S_3 = 1 and not (S_15 = 1 or S_28 = 1 or S_17 = 1 or S_29 = 1); otherwise 0
   inputs: CTNNB1 (inhibits), NICD (activates), miR203 (inhibits), miR34 (inhibits), TWIST1 (activates), p53 (inhibits)
   TWIST1 and NICD activate SNAI1. CTNNB1, p53, miR203, and miR34 are negative regulators of SNAI1 which hold dominance over NICD and TWIST1.
- ERK: level 1 if S_11 = 1 and not (S_32 = 1) or S_8 = 1 and not (S_32 = 1) or S_24 = 1 and not (S_32 = 1) or S_3 = 1 and not (S_32 = 1); otherwise 0
   inputs: SMAD (activates), NICD (activates), GF (activates), CDH2 (activates), AKT1 (inhibits)
   SMAD, CDH2, GF, and NICD are all positive regulators of ERK. AKT1 inhibits ERK and expresses dominance over SMAD, CDH2, GF, and NICD.
- AKT2: level 1 if S_10 = 1 and (S_13 = 1 or S_11 = 1 or S_24 = 1) and not (S_28 = 1) and not (S_15 = 1) and not (S_17 = 1); otherwise 0
   inputs: TGFbeta (activates), miR34 (inhibits), miR203 (inhibits), GF (activates), TWIST1 (activates), CDH2 (activates), p53 (inhibits)
   When miR203, miR34, and p53 are all inactive, TWIST1 activates AKT2 in conjunction with either CDH2, GF, or TGFbeta.
- CDH2: level 1 if S_10 = 1; otherwise 0
   inputs: TWIST1 (activates)
   TWIST1 is a positive regulator of CDH2.
- Migration: level 1 if S_26 = 1 and S_20 = 1 and S_12 = 1 and S_22 = 1 and S_23 = 1 and not (S_5 = 1 or S_4 = 1 or S_32 = 1); otherwise 0
   inputs: Invasion (activates), EMT (activates), ERK (activates), AKT2 (activates), miR200 (inhibits), VIM (activates), p63 (inhibits), AKT1 (inhibits)
   VIM activates Migration in conjunction with Invasion, EMT, ERK, and AKT2. AKT1, miR200, and p63 are all negative regulators of Migration which express dominance over VIM.
- VIM: level 1 if S_29 = 1 or S_9 = 1; otherwise 0
   inputs: CTNNB1 (activates), ZEB2 (activates)
   VIM is upregulated by both CTNNB1 and ZEB2.
- SNAI2: level 1 if S_29 = 1 and not (S_5 = 1 or S_15 = 1 or S_17 = 1) or S_3 = 1 and not (S_5 = 1 or S_15 = 1 or S_17 = 1) or S_10 = 1 and not (S_5 = 1 or S_15 = 1 or S_17 = 1); otherwise 0
   inputs: CTNNB1 (activates), NICD (activates), miR203 (inhibits), miR200 (inhibits), TWIST1 (activates), p53 (inhibits)
   CTNNB1, NICD, and TWIST1 activate SNAI2. p53, miR203, and miR200 are inhibitors of SNAI2 which express dominance over TWIST1, NICD, and CTNNB1.
- miR34: level 1 if S_23 = 1 and not (S_21 = 1) and not (S_9 = 1) and not (S_2 = 1) and (S_7 = 1 or S_17 = 1) and not (S_4 = 1 or S_32 = 1); otherwise 0
   inputs: SNAI1 (inhibits), AKT2 (activates), ZEB2 (inhibits), p63 (inhibits), p73 (activates), AKT1 (inhibits), ZEB1 (inhibits), p53 (activates)
   When SNAI1, ZEB1, and ZEB2 are inactive, AKT2 activates miR34 in the presence of either p53 or p73. AKT1 and p63 are both inhibitors of miR34 that express dominance over AKT2.
- CTNNB1: level 1 if not (S_28 = 1 or S_31 = 1 or S_5 = 1 or S_19 = 1 or S_17 = 1 or S_24 = 1 or S_4 = 1 or S_32 = 1); otherwise 0
   inputs: miR34 (inhibits), miR200 (inhibits), p63 (inhibits), CDH2 (inhibits), AKT1 (inhibits), DKK1 (inhibits), CDH1 (inhibits), p53 (inhibits)
   DKK1, p53, AKT1, miR34, miR200, CDH1, CDH2 and p63 are all negative regulators of CTNNB1.
- Apoptosis: level 1 if S_5 = 1 and not (S_9 = 1 or S_32 = 1 or S_22 = 1) or S_17 = 1 and not (S_9 = 1 or S_32 = 1 or S_22 = 1) or S_7 = 1 and not (S_9 = 1 or S_32 = 1 or S_22 = 1) or S_4 = 1 and not (S_9 = 1 or S_32 = 1 or S_22 = 1) or S_28 = 1 and not (S_9 = 1 or S_32 = 1 or S_22 = 1); otherwise 0
   inputs: miR34 (activates), ERK (inhibits), miR200 (activates), ZEB2 (inhibits), p63 (activates), p73 (activates), AKT1 (inhibits), p53 (activates)
   p53, p63, p73, miR200, and miR34 are all activators of Apoptosis. ERK, AKT1, and ZEB2 are inhibitors of Apoptosis which express dominance over p53, p63, p73, miR200, and miR34.
- DKK1: level 1 if S_3 = 1 or S_29 = 1; otherwise 0
   inputs: CTNNB1 (activates), NICD (activates)
   DKK1 is activated by CTNNB1 and NICD.
- AKT1: level 1 if S_29 = 1 and (S_3 = 1 or S_24 = 1 or S_13 = 1 or S_11 = 1) and not (S_28 = 1 or S_17 = 1 or S_19 = 1); otherwise 0
   inputs: CTNNB1 (activates), NICD (activates), TGFbeta (activates), miR34 (inhibits), GF (activates), CDH2 (activates), p53 (inhibits), CDH1 (inhibits)
   CTNNB1 activates AKT1 in the presence of either CDH2, GF, TGFbeta, or NICD. CDH1, p53, and miR34 are all negative regulators of AKT1 which express dominance over CTNNB1.